Relations of Homo sapiens KYAT3 in KEGG, through Pathway Commons
The pairs below are inferred automatically from reactions and complexes. Any citations are for those, not for the pair itself.

KYAT3 catalyses a step that precedes the step catalysed by ABAT; ADA; AGXT [PMID 6783036]; AMT; AOC2; AOC3; ASNS; ASPG; BCAT2; CPS1 [PMID 6249820, 7248316]; CTPS1; DAO; DLD; FTCD; GLDC; GLS; GLUD2; GLUL [PMID 8551033, 9359847, 19895308]; GMPS; GNPDA2; HAL; HMBS; IL4I1; LDHAL6A; MAOA.
KYAT3 catalyses a step that precedes the step catalysed by MAOB; ME1; ME2; ME3; NADSYN1; NME1; NME1-NME2; NME2; NME3; NME4; NME5; NME6; NME7; NOS3; PC; PDHB; PKLR; PKM; SHMT1; TAT; UPB1.